Curated chemical-gene interactions, Comparative Toxicogenomics Database
Organism: Rattus norvegicus

Interactions in context:
- [AKR1B8 protein co-treated with NADP] affects the oxidation of the compound (PMID 18845131)
- UGT2B1 protein results in increased glucuronidation of the compound (PMID 8302279)

Compound: Benzyl Alcohol (MeSH D019905)
